Pathway figure: Production of R- and S-1,2-propanediol in engineered Lactococcus lactis
Paper: Production of R- and S-1,2-propanediol in engineered Lactococcus lactis. Rintaro Sato, et al. AMB Express. 2021;11:117. PMC8368392, F1

Caption: Metabolic pathway of 1,2-PDO production in engineered L. lactis. 1,2-PDO, 1,2-propanediol; G6P, glucose 6-phosphate; F6P, fructose-6-phosphate; G3P, glyceraldehyde-3-phosphate; M1P, mannitol-1-phosphate; GL6P, gluconate-6-phosphate; R5P, ribose-5-phosphate; PYR, pyruvate; A-CoA, acetyl-coenzyme A; ACT, acetate; GLU, glucose, GLUCO, gluconate; MAN, mannitol; LACT, lactate; L-CoA, lactoyl-CoA; LACTA, lactaldehyde. Italicized letters indicate genes: ldh, lactate dehydrogenase gene; pct, propionate CoA-transferase gene; pduP, aldehyde dehydrogenase gene; yahK, alcohol dehydrogenase gene. The introduced pathway for 1,2-PDO production is colored in gray
